Organisms with evidence: Withania somnifera, Solanum aculeatissimum, Solanum lycopersicum, Solanum tuberosum
Source: MetaCyc

Reactions in order:
1. UDP-α-D-glucose + solasodine => UDP + solasodine 3-O-β-D-glucoside + H+ (EC 2.4.1.173)
   enzyme: soladodine glucosyltransferase [Withania somnifera], encoded by SGTL1 (Q2I015)
   enzyme: solasodine 3-O-glucosyltransferase, gene not recorded; activated by 2-mercaptoethanol, Tween 80; inhibited by Cu2+, Hg2+, Zn2+, p-chloromercuribenzoate, UDP, deoxycholate
   enzyme: solasodine 3-O-glucosyltransferase [Solanum aculeatissimum], encoded by GT4A (Q5H861)
2. solasodine + UDP-α-D-galactose => solasodine 3-O-β-D-galactoside + UDP + H+ (EC 2.4.1.-)
   enzyme: solasodine 3-O-galactosyltransferase [Solanum lycopersicum], encoded by GAME1 (E5L3R8)
   enzyme: solasodine 3-O-galactosyltransferase [Solanum tuberosum], encoded by SGT1 (P93789)

Genes (4): SGTL1, GT4A, GAME1, SGT1

Pathway name: solasodine glycosylation

Identifier: PWY18C3-4
Pathway class: Alkaloid Biosynthesis
Part of: superpathway of glycoalkaloid metabolism (Solanaceae)
Linked pathways: solasodine -> solasodine and soladulcidine biosynthesis
Expected taxonomic range: Solanaceae
Expected taxonomic range: Solanaceae
